A KEGG ortholog group

Pathways:
  RNA degradation (map03018)
  Spliceosome (map03040)

Functional classification:
  KEGG Orthology (KO) > Brite Hierarchies > Protein families: genetic information processing > Messenger RNA biogenesis
  KEGG Orthology (KO) > Brite Hierarchies > Protein families: genetic information processing > Spliceosome
  Messenger RNA biogenesis > Eukaryotic type > mRNA surveillance and transport factors > mRNA cycle factors > P-body specific factors
  Messenger RNA biogenesis > Eukaryotic type > mRNA degradation factors > 5'-3' decay > Lsm complex
  Spliceosome > Complex B > U4/U6.U5 tri-snRNP components > LSm proteins

This ortholog is U6 snRNA-associated Sm-like protein LSm4.
KEGG ortholog K12623
Symbol: LSM4

Genes in model organisms:
  Homo sapiens (human): LSM4
  Mus musculus (house mouse): Lsm4
  Drosophila melanogaster (fruit fly): CG17768
  Caenorhabditis elegans (nematode): lsm-4
  Saccharomyces cerevisiae (budding yeast): LSM4
  Arabidopsis thaliana (thale cress): emb1644
  Rattus norvegicus (rat): Lsm4
  Danio rerio (zebrafish): lsm4
  Schizosaccharomyces pombe (fission yeast): lsm4
  Oryza sativa japonica (Japanese rice): OsJ_01157

Cross-references:
  COG: COG1958

References:
  Kufel J et al. Nuclear pre-mRNA decapping and 5' degradation in yeast require the Lsm2-8p complex. Mol Cell Biol 24:9646-57 (2004) doi:10.1128/MCB.24.21.9646-9657.2004
